Nmur1 (MGI:MGI:1341898)
Organism: Mus musculus
Type: Gene Ontology causal activity model

Annotated activities:
- Nmur1 acts causally upstream of or within neuropeptide signaling pathway [direct assay: PMID 15635449]
- Nmur1 has neuropeptide receptor activity [physical interaction: PMID 15635449]
Other statements:
- Nmur1 (located in plasma membrane) [curator inference: PMID 15635449]